iIS312: *Glycine, serine and threonine metabolism
Organism: Trypanosoma cruzi Dm28c
6 reactions and 6 genes.

reaction | equation | compartment | EC | gene rule | PMID
Homoserine kinase | ATP C10H12N5O13P3 + L-Homoserine → ADP C10H12N5O10P2 + H+ + O-Phospho-L-homoserine | cytosol | 2.7.1.39 | TCDM_02119 | -
Threonine synthase | H2O + O-Phospho-L-homoserine → Phosphate + L-Threonine | cytosol | 4.2.3.1 | TCDM_05925 | -
Threonyl-tRNA synthetase | ATP C10H12N5O13P3 + L-Threonine + TRNA(Thr) → AMP C10H12N5O7P + Diphosphate + L-Threonyl-tRNA(Thr) | cytosol | 6.1.1.3 | TCDM_08438 | -
Seryl-tRNA synthetase | ATP C10H12N5O13P3 + L-Serine + TRNA(Ser) → AMP C10H12N5O7P + Diphosphate + L-Seryl-tRNA(Ser) | cytosol | 6.1.1.11 | TCDM_00585 | -
Glycine-cleavage complex | Glycine + H+ + Lipoylprotein → S Aminomethyldihydrolipoylprotein + CO2 | cytosol | 1.4.4.2 | TCDM_10005 | -
Glycyl-tRNA synthetase | ATP C10H12N5O13P3 + Glycine + TRNA(Gly) → AMP C10H12N5O7P + Glycyl-tRNA(Gly) + Diphosphate | cytosol | 6.1.1.14 | TCDM_07596 | -